Summary diagram of Nrf2 and HIF1 stimulation in presence of oxidative stress
Redox Signaling Pathways Involved in Neuronal Ischemic Preconditioning. John W Thompson, et al. Curr Neuropharmacol. 2012 Dec;10(4):354-369. PMC3520045, F4

Summary diagram of Nrf2 and HIF1 stimulation in presence of oxidative stress. In the presence of ROS, generated by IPC, PKC will become activated to phosphorylate Nrf2 at the Serine 40 residue. This particular residue is the critical site of PKC control, although other kinases can phosphorylate additional sites on Nrf2. Nrf2 will then dissociate from its cytosolic repressor, Keap1, and translocate to the nucleus. Upon binding to ARE, Nrf2 transcribes several genes including those for energy regulation, mitochondria biogenesis, and antioxidant expression. Under normal or high oxygen tension, Nrf2 remains bound to Keap1, and is eventually targeted for ubiquitination and proteasomal degradation. The pathway on the right describes activation of HIF1 in the presence of ROS. The inducible subunit of HIF1, HIF1α, is regulated by PHD. Under normal oxygen levels, PHD will hydroxylate HIF1α. This allows VHL to ubiquitinate HIF1α and target it for proteasomal degradation. However, in the presence of oxidative stress, PHD is inactivated and HIF1α can translocate to the nucleus. In the nucleus, HIF1α binds to the constitutively expressed HIF1β subunit, and together these subunits form the functional HIF1 factor. This factor then binds to HRE on the genome and transcribes several genes involved in hypoxic adaptation, including genes for energy metabolism, angiogenesis, and red blood cell production. Nrf2: Nuclear factor (erythroid-derived 2)-like 2; Keap1: Kelch-like ECH-associated protein 1; PHD: Prolyl hydroxylase; HIF: Hypoxic Inducible Factor; Ser: Serine; OH: Hydroxyl ; VHL: Von Hipple-Lindau; VEGF: Vascular endothelial growth factor; EPO: Erythropoietin; HO-1: Heme Oxygenase 1; iNOS: inducible nitric oxide synthase; eNOS: endothelial-derived nitric oxide synthase; GS: Gluthathione Synthase; GR: Glutathione Reductase; NQO-1: NAD(P)H dehydrogenase [quinone] 1; SOD1: Super Oxide Dismutase 1; PGC-1α: Peroxisome proliferator-activated receptor gamma coactivator 1-alpha.; ARE: Antioxidant Response Element; HRE: Hypoxic Response Element; ROS: Reactive Oxygen Species; PKC: Protein Kinase C.

Automatic matches of the figure's words to Homo sapiens gene names (unchecked): KEAP1, VHL, SOD1, EPO
